KAZN (kazrin, periplakin interacting protein)
Signalling relations curated in SPIKE. Organism: Homo sapiens.

Interacts with: COIL (Y2H) [PMID 16713569]